Relations of Homo sapiens LANCL1-AS1 in Comparative Toxicogenomics Database, through Pathway Commons

LANCL1-AS1 is affected by Aflatoxin B2 alpha [PMID 30157460]; aflatoxin B1 [PMID 30157460]; benzo[a]pyrene [PMID 30157460]; benzo[e]pyrene [PMID 30157460]; methapyrilene [PMID 30157460].